# TACC3 (transforming acidic coiled-coil containing protein 3)

Organism: Gallus gallus
Source: PhosphoSitePlus regulatory sites

Modified sites with a known effect (2):
- S569 phosphorylation: GTSSFKEsALRKQSL | function: intracellular localization | note: localization to the mitotic spindle | PMID 26134678
- S575 phosphorylation: ESALRKQsLYLKFDP | function: molecular association, regulation | process: cytoskeletal reorganization | protein binding: AP1B1 (induced) | note: stabilization of spindle microtubules | PMID 26134678

Protein type: Cell cycle regulation
UniProt: F1NCL7
